Disease: Hereditary mucoepithelial dysplasia
KEGG disease H02944
Category: Congenital malformation

Hereditary mucoepithelial dysplasia (HMD) is a rare autosomal dominant disease affecting skin, mucosae, hair, eyes, and lungs. Prominent clinical features include non-scarring alopecia, mucosal erythema, perineal erythematous intertrigo, and involvement of the conjunctival mucosa. It has been reported that HMD is associated with mutations in SREBF1, a transcription factor that controls cholesterol and fatty acid synthesis.

Genes:
- SREBF1 (sterol regulatory element binding transcription factor 1)

Classification:
- Human diseases in ICD-11 classification > 13 Diseases of the digestive system > Diseases or disorders of orofacial complex > DA02  Miscellaneous specified disorders of lips or oral mucosa

Cross-references:
- ICD-11: DA02.0
- MeSH: C536476
- OMIM: 158310

References:
- Chacon-Camacho OF et al. Exome sequencing identifies a SREBF1 recurrent ARG557CYS mutation as the cause of hereditary mucoepithelial dysplasia in a family with high clinical variability. Am J Med Genet A 182:2773-2777 (2020) doi:10.1002/ajmg.a.61849
- Morice-Picard F et al. Hereditary Mucoepithelial Dysplasia Results from Heterozygous Variants at p.Arg557 Mutational Hotspot in SREBF1, Encoding a Transcription Factor Involved  in Cholesterol Homeostasis. J Invest Dermatol 140:1289-1292.e2 (2020) doi:10.1016/j.jid.2019.10.014
- Halawa M et al. Hereditary mucoepithelial dysplasia and severe respiratory distress. Respir Med Case Rep 15:27-9 (2015) doi:10.1016/j.rmcr.2015.03.004
